MNXR191497: reaction in the MetaNetX namespace

Reaction: (R)-Dihydrodaidzein + NADP(+) = daidzein + 2 H(+) + NADPH
Mass and charge balanced.
Compounds:
- (R)-Dihydrodaidzein (MNXM1132901; keggC:C22556), C15H12O4, charge 0, SMILES O=C1C2=C(C=C(O)C=C2)OC[C@H]1C1=CC=C(O)C=C1
- NADP(+) (MNXM5; chebi:58349), C21H25N7O17P3, charge -3, SMILES NC(=O)C1=CC=C[N+]([C@@H]2O[C@H](COP(=O)([O-])OP(=O)([O-])OC[C@H]3O[C@@H](N4C=NC5=C4N=CN=C5N)[C@H](OP(=O)([O-])[O-])[C@@H]3O)[C@@H](O)[C@H]2O)=C1
- daidzein (MNXM1227; chebi:77764), C15H9O4, charge -1, SMILES O=C1C(C2=CC=C(O)C=C2)=COC2=C1C=CC([O-])=C2
- H(+) (MNXM1; mnx:PROTON), H, charge 1, SMILES [H+]
- NADPH (MNXM738702; chebi:57783), C21H26N7O17P3, charge -4, SMILES NC(=O)C1=CN([C@@H]2O[C@H](COP(=O)([O-])OP(=O)([O-])OC[C@H]3O[C@@H](N4C=NC5=C4N=CN=C5N)[C@H](OP(=O)([O-])[O-])[C@@H]3O)[C@@H](O)[C@H]2O)C=CC1
EC numbers: 1.3.1.-; 1.3.1.M28

The same reaction in each source database:
- KEGG R13054: Daidzein + NADPH + H+ <=> (R)-Dihydrodaidzein + NADP+
- MetaCyc RXN-11640: (R)-dihydrodaidzein + NADP+ <= daidzein + NADPH + H+
